Pseudomonas aeruginosa PA14 (BioModels MODEL2205090001): Lysine biosynthesis
Organism: Pseudomonas aeruginosa UCBPP-PA14
8 reactions and 9 genes.
The model assigns no subsystems; reactions are grouped by the KEGG pathway of their KEGG reaction, so a group may be only a fragment of its pathway.

1. Aspartate kinase (ASPK), EC 2.7.2.4
   L-Aspartate + ATP <=> 4-Phospho-L-aspartate + ADP  (cytosol)
   Genes: PA14_52580

2. Aspartate-semialdehyde dehydrogenase (ASAD), EC 1.2.1.11
   L-Aspartate 4-semialdehyde + NADP+ + Phosphate <=> 4-Phospho-L-aspartate + H+ + NADPH  (cytosol)
   Genes: PA14_23800

3. Succinyl-diaminopimelate desuccinylase (SDPDS), EC 3.5.1.18
   H2O + N-Succinyl-LL-2,6-diaminoheptanedioate => LL-2,6-Diaminoheptanedioate + Succinate  (cytosol)
   Genes: PA14_49380

4. Diaminopimelate epimerase (DAPE), EC 5.1.1.7
   LL-2,6-Diaminoheptanedioate <=> Meso-2,6-Diaminoheptanedioate  (cytosol)
   Genes: PA14_69690

5. Diaminopimelate decarboxylase (DAPDC), EC 4.1.1.20
   Meso-2,6-Diaminoheptanedioate + H+ => CO2 + L-Lysine  (cytosol)
   Genes: PA14_69670

6. Succinyldiaminopimelate transaminase (SDPTA), EC 2.6.1.17, 2.6.1.11
   2-Oxoglutarate + N-Succinyl-LL-2,6-diaminoheptanedioate <=> L-Glutamate + N-Succinyl-2-L-amino-6-oxoheptanedioate  (cytosol)
   Genes: PA14_17030 or PA14_06920

7. Tetrahydrodipicolinate succinylase (THDPS), EC 2.3.1.117
   H2O + Succinyl-CoA + 2,3,4,5-Tetrahydrodipicolinate => CoA + N-Succinyl-2-L-amino-6-oxoheptanedioate  (cytosol)
   Genes: PA14_16950

8. Homoserine dehydrogenase (NADPH) (HSDy), EC 1.1.1.3
   L-Homoserine + NADP+ <=> L-Aspartate 4-semialdehyde + H+ + NADPH  (cytosol)
   Genes: PA14_16070

Genes: PA14_52580, PA14_69670, PA14_69690, PA14_49380, PA14_17030, PA14_06920, PA14_16950, PA14_23800, PA14_16070